# beta-D-galactosyl-(1->3)-N-acetyl-beta-D-galactosaminyl-(1->4)-[alpha-N-glycoloylneuraminosyl-(2->3)]-beta-D-galactosyl-(1->4)-beta-D-glucosyl-(11')-ceramide(1-)

SwissLipids class SLM:000782028.
Parent class: Ganglioside
Formula: C41H66N3O32R2
SMILES: C([C@@H]([C@@H](*)O)NC(*)=O)O[C@H]1[C@@H]([C@H]([C@@H]([C@H](O1)CO)O[C@H]2[C@@H]([C@H]([C@H]([C@H](O2)CO)O[C@H]3[C@@H]([C@H]([C@H]([C@H](O3)CO)O)O[C@H]4[C@@H]([C@H]([C@H]([C@H](O4)CO)O)O)O)NC(C)=O)O[C@@]5(C[C@@H]([C@H]([C@@](O5)([C@@H]([C@@H](CO)O)O)[H])NC(CO)=O)O)C([O-])=O)O)O)O
ChEBI: CHEBI:142097
Subclasses: Ganglioside GM1(NeuGc)(d18:1(4E)); Ganglioside GM1(NeuGc)(d18:0); Ganglioside GM1(NeuGc)(t18:0); Ganglioside GM1(NeuGc)(d20:0); Ganglioside GM1(NeuGc)(d20:1(4E))